Chloroplast ROS and stress signaling
Chloroplast ROS and stress signaling. Mengping Li, et al. Plant Commun. 2022 Jan 10;3(1):100264. PMC8760138, F3

Chloroplast ORS pathways.(A) βCC-mediated ORS. High-light stress leads to a burst of 1O2 in PSII enriched in the grana core, resulting in the accumulation of oxidized β-carotene-derived volatile products such as βCC. βCC induces detoxification genes via the GRAS protein SCL14 and TGAII transcription factors. βCC also induces the ICS1 gene, encoding a key SA synthesis enzyme. The increased SA level then evokes SA-responsive genes through the SA receptor NPR1 and TGAII transcription factors. βCC also inhibits DXS, the rate-limiting enzyme in the MEP pathway.(B) PAP- and MEcPP-mediated ORS pathways. Environmental factors, such as high light and drought, increase O2− and H2O2 levels in PSI, changing the chloroplast redox status. Such oxidative stress inactivates SAL1 phosphatase and HDS in the MEP pathway, resulting in PAP and MEcPP accumulation, respectively. PAP then mediates an ORS to induce plastid redox-associated genes by blocking the RNA-degrading activity of XRNs in the nucleus. Like PAP, MEcPP migrates to the nucleus to evoke the expression of stress-responsive genes in a Ca2+- and CAMTA3-dependent manner. The activation of CAMAT3 by MEcPP stabilizes the red-light photoreceptor PhyB with concurrent reductions in ethylene and auxin. MEcPP also elicits SA- and JA-responsive genes to modulate plant stress responses.(C) EX1-mediated ORS in the grana margin. The 1O2-dependent oxidation of the Trp643 residue (Trp643oxi) in EX1 leads to FtsH2-dependent EX1 proteolysis, eliciting ORS. Another chloroplast protein, SAFE1, protects grana margin proteins from 1O2. The loss of SAFE1 induces EX1-independent 1O2-responsive genes (SORGs).(D)1O2 generation by tetrapyrrole intermediates. The tetrapyrrole biosynthesis (TPB) pathways are divided into Chl and heme branches. In the Chl branch, MAGNESIUM CHELATASE (MgCh) inserts Mg2+, whereas in the heme branch, FERROCHELATASE (FeCh) inserts Fe2+. Most of the free tetrapyrrole intermediates containing the macrocycle structure can act as photosensitizers upon exposure to light, thereby generating 1O2. In the dark, the FLU protein negatively regulates the accumulation of Pchlide by repressing the synthesis of 5-aminolevulinic acid (ALA), the universal precursor of TPB.(E) Lipid peroxidation-dependent 1O2signaling. LOX-mediated oxidation of PUFAs (LH) generates lipid hydroperoxide (LOOH). LOOH can be reduced to lipid alkoxyl radical (LO•) in the presence of transition metals. Further reduction of LO• produces lipid radical (L•) and lipid hydroxide (LOH). Under oxidation-prone conditions, LOOH is oxidized into LOO•, which spontaneously forms high-energy intermediates such as cyclic endoperoxide (LOOL) and linear tetroxide (LOOOOL). Both LOO• and LOOOOL may directly generate triplet ketones (3L=O) or 1O2 through disproportionation reactions based on the Russell mechanism (). The thermal cleavage of LOOL is also known as the source of 3L=O. As an excited-state carbonyl, 3L=O can transfer excitation energy to O2 and Chl to form 1O2 and 1Chl, respectively. GAP, glyceraldehyde 3-phosphate; DXP, 1-deoxy-D-xylulose 5-phosphate; DXR, 1-deoxy-D-xylulose 5-phosphate reductoisomerase; GGPP, geranylgeranyl pyrophosphate; GA, gibberellic acid; tRNAGlu, glutamyl-tRNA.

Candidate Homo sapiens genes, from OCR of the figure and alias matching: NPR1, MT-TA, FECH, LOX
